Candidate Homo sapiens genes, from OCR of the figure and alias matching: STIM1, ORAI1, CA1, MTOR, SMAD2, SMAD3, CXCR2, TRPC6, EGFR, STAT3, TRPC1, CAT, TRPC5, TRPC4, CA3
Candidate Mus musculus genes, from OCR of the figure and alias matching: Stim1, Orai1, ras, Mtor, Smad2, Smad3, Csl, Cxcr2, Trpc6, Egfr, Stat3, Trpc1, Cat, Trpc5, Trpc4

Caption: Overview of the effects of acidic pHe and hypoxia on TRPC and ORAI Ca2+-permeable channels. The positive or negative effects of hypoxia and acidic pHe on the Ca2+-permeable channels were obtained from both normal and cancer cell-related studies, while the signalling pathways indicated were obtained uniquely from cancer cell-based investigations. The figure depicts TRPCs- and SOCs-mediated Ca2+-dependent signalling pathways inhibited or activated by acidic pHe or hypoxia and linked to tumour progression. TRPC (TRPC1, 4, 5) expressed in cancer cells’ plasma membrane is all activated by acidic pHe or hypoxia, transducing their signals to activate Ca2+-dependent downstream effectors, such as SMAD2/3, NFAT, STAT3, HIF1, AMPK and β-catenin. These effectors promote tumour cell migration, angiogenesis, invasion, proliferation, mesenchymal phenotype and chemoresistance and the expression of TRPC1, via EGFR activation, and TRPC6 via Notch1 signalling pathway, in a mechanism of positive feedback regulation for both TRPC1 and TRPC6 channels. Immune cells expressing TRPC6 channels on plasma membrane show TRPC6’s activity that is inhibited by acidic pHe, reducing their migration. ORAI1 channels function in immune cells is also negatively affected by acidic pHe, impairing different processes needed for immune cells’ anti-tumour activity. Hypoxia promotes both ORAI1 expression, via Notch signalling pathway, and activation, leading to increased ROS resistance, migration, invasion, EMT and cell survival. CaM, calmodulin; CAMKII, Ca2+/calmodulin-dependent protein kinase II; Pyk2, protein tyrosine kinase 2; RAS, rat sarcoma virus; ERK, extracellular signal-regulated kinase; FAK, focal adhesion kinase; PI3K, phosphoinositide 3-kinase; AKT, protein kinase B; mTOR, mammalian target of rapamycin; NICD, Notch intracellular domain; CSL, CBF1, suppressor of hairless, Lag-1; NFAT, nuclear factor of activated T-cells; STAT, signal transducers and activators of transcription; EGFR, epidermal growth factor receptor; HIF-1, hypoxia-inducible factor 1. Created with BioRender.com, accessed on 20 June 2022.
Paper: Ca2+ Signalling and Hypoxia/Acidic Tumour Microenvironment Interplay in Tumour Progression. Madelaine Magalì Audero, et al. Int J Mol Sci. 2022 Jul;23(13):7377. PMC9266881, F2
Pathway figure: Ca2+ Signalling and Hypoxia/Acidic Tumour Microenvironment Interplay in Tumour Progression
